Target: MRGBP
Organism: Homo sapiens
Identifier: Q9NV56
Protein name: MRG/MORF4L-binding protein

Regulation collected from pathway and interaction resources:
TRRAP (Transformation/transcription domain-associated protein) acts on MRGBP [HINT, HPRD, PhosphoPoint, SPIKE; PMID 12963728, 15647280, 33961781, 17145710]
Binding partners, no direction known: ACTL6A [HINT, HPRD, SPIKE; PMID 12963728, 15647280, 16230350, 17145710]; BRD8 [HINT, HPRD, Lit-BM-17; PMID 12963728, 15647280, 16230350, 20051959, 33961781, 17573780]; DMAP1 [HINT, HPRD, SPIKE; PMID 12963728, 15647280, 16230350, 33961781, 17145710]; EP400 [HINT, SPIKE; PMID 12963728, 15647280, 33961781, 17145710]; EPC1 [HINT, SPIKE; PMID 15647280, 16230350, 27153538, 33961781, 17145710]; EPC2 [HINT, SPIKE; PMID 15647280, 16230350, 33961781, 17145710]; ING1 [HPRD, SPIKE; PMID 12963728, 17145710]; ING3 [HINT, SPIKE; PMID 15647280, 16230350, 26496610, 33961781, 17145710]; KAT5 [HINT, SPIKE; PMID 12963728, 15647280, 16230350, 33961781, 17145710]; KRTAP10-7 [HuRI, IntAct; PMID 25416956, 32296183]; MEAF6 [HINT, HPRD; PMID 12963728, 15647280, 16230350, 33961781]; MORF4L1 [DIP, HINT, HPRD, HuRI, IntAct, SPIKE; PMID 16407074, 25960410, 12963728, 15647280, 16230350, 33961781, 25416956, 32296183, 17145710]; MORF4L2 [HINT, HPRD, HuRI, IntAct, SPIKE; PMID 12963728, 15647280, 16230350, 33961781, 25416956, 32296183, 17145710]; RUVBL1 [HINT, HPRD, SPIKE; PMID 12963728, 15647280, 16230350, 33961781, 17145710]; RUVBL2 [HINT, SPIKE; PMID 12963728, 15647280, 16230350, 33961781, 17145710]; VPS72 [HINT, SPIKE; PMID 12963728, 15647280, 16230350, 33961781, 17145710]; YEATS4 [HINT, HPRD, SPIKE; PMID 12963728, 15647280, 16230350, 26496610, 33961781, 17145710]

Intercellular roles and location: intracellular